A KEGG ortholog group

[Pathways]
- ABC transporters (map02010)

[Functional classification]
- KEGG Orthology (KO) > Brite Hierarchies > Protein families: signaling and cellular processes > Transporters
- Transporters > ABC transporters, eukaryotic type > ABCC (CFTR/MRP) subfamily > ABCC1, 2, 3, 4, 5, 6, 10, 11, 12, 13 subgroups

This ortholog is ATP-binding cassette, subfamily C (CFTR/MRP), member 10.
KEGG ortholog K05674
Symbol: ABCC10

[Genes in model organisms]
- Homo sapiens (human): ABCC10
- Mus musculus (house mouse): Abcc10
- Drosophila melanogaster (fruit fly): CG7806
- Arabidopsis thaliana (thale cress): ABCC13
- Rattus norvegicus (rat): Abcc10
- Danio rerio (zebrafish): abcc10
- Oryza sativa japonica (Japanese rice): 4340331

[Cross-references]
- TC: 3.A.1.208

[References]
- Hopper-Borge E et al. Analysis of the drug resistance profile of multidrug resistance protein 7 (ABCC10): resistance to docetaxel. Cancer Res 64:4927-30 (2004) doi:10.1158/0008-5472.CAN-03-3111
- Malofeeva EV et al. Modulation of the ATPase and transport activities of broad-acting multidrug resistance factor ABCC10 (MRP7). Cancer Res 72:6457-67 (2012) doi:10.1158/0008-5472.CAN-12-1340
